Colfosceril palmitate (USAN/INN)
KEGG drug D03585
Also called: Dipalmitoylphosphatidylcholine

Properties
* Formula: C40H80NO8P
* Exact mass: 733.5622
* Mol weight: 734.04

Efficacy
* Pulmonary surfactant

Classification
* Anatomical Therapeutic Chemical (ATC) classification > R RESPIRATORY SYSTEM > R07 OTHER RESPIRATORY SYSTEM PRODUCTS > R07A OTHER RESPIRATORY SYSTEM PRODUCTS > R07AA Lung surfactants > R07AA01 Colfosceril palmitate

Comment
* Component of Exosurf neonatal (TN)
* ATC code: R07AA01

Cross-references
* CAS: 63-89-8
* PubChem: 47205865
* PDB-CCD: PCF[PDBj]
* LigandBox: D03585
* NIKKAJI: J388.269A
